Ortholog: cysteinyl-tRNA synthetase, unknown class
KEGG ortholog K01884
Symbol: cysS1
EC: 6.1.1.16

[Reactions catalysed]
- ATP + L-Cysteine + tRNA(Cys) <=> AMP + Diphosphate + L-Cysteinyl-tRNA(Cys) (R03650)

[Pathways]
- Aminoacyl-tRNA biosynthesis (map00970)

[Functional classification]
- KEGG Orthology (KO) > Brite Hierarchies > Protein families: metabolism > Amino acid related enzymes
- KEGG Orthology (KO) > Brite Hierarchies > Protein families: genetic information processing > Transfer RNA biogenesis
- Enzymes > 6. Ligases > 6.1  Forming carbon-oxygen bonds > 6.1.1  Ligases forming aminoacyl-tRNA and related compounds > 6.1.1.16  cysteine---tRNA ligase
- Amino acid related enzymes > Aminoacyl-tRNA synthetase > Other
- Transfer RNA biogenesis > Prokaryotic type > Aminoacyl-tRNA synthetases (AARSs) > Other AARSs
- Aminoacyl-tRNA synthetases [br01613.html] > Aminoacyl-tRNA synthetases in prokaryotes and eukaryotes

[Cross-references]
- COG: COG2342
- GO: 0004817

[References]
- Fabrega C et al. An aminoacyl tRNA synthetase whose sequence fits into neither of the two known classes. Nature 411:110-4 (2001) PMID:11333988 [M.jannaschii]
- Sheppard K et al. From one amino acid to another: tRNA-dependent amino acid biosynthesis. Nucleic Acids Res 36:1813-25 (2008) doi:10.1093/nar/gkn015
